Organism: Homo sapiens

Regulation collected from pathway and interaction resources:
1. ATM (Serine-protein kinase ATM) acts on [this gene product] [SPIKE; PMID 17525332]
2. ATR (Serine/threonine-protein kinase ATR) acts on [this gene product] [SPIKE; PMID 18077418]
3. hsa-miR-141-3p targets the mRNA of [this gene product] [miRecords; PMID 20005803]
4. hsa-miR-150 targets the mRNA of [this gene product] [miRTarBase; PMID 35833822]
5. hsa-miR-200a-3p targets the mRNA of [this gene product] [miRecords; PMID 20005803]
6. hsa-miR-200b-3p targets the mRNA of [this gene product] [miRecords; PMID 20005803]
7. hsa-miR-429 targets the mRNA of [this gene product] [miRecords; PMID 20005803]
8. Small molecules without a cited paper, each acts on [this gene product]: 23725625, 5311, 5329102, 6442177, 6918837 [CancerDrugsDB]
9. Binding partners, no direction known: ASXL1 [BioGRID, HINT, IntAct; PMID 26437366, 34186160, 19615732, 20436459, 22897849, 26416890, 26739236, 33961781, 36865140, 36991118, 37556531]; FOXK1 [HINT, InnateDB; PMID 19615732, 25451922, 33961781]; H2AC20 [BioGRID, HINT; PMID 20436459, 26739236]; H2AC4 [BioGRID, HINT; PMID 30349006, 36754982, 37556531, 26416890, 35637285, 36991118]; HCFC1 [BioGRID, HINT, InnateDB, IntAct; PMID 19188440, 19615732, 19815555, 20805357, 24211834, 33961781]; YY1 [SPIKE; PMID 20805357]

Intercellular roles and location: intracellular, receptor

Target: BAP1
Identifier: Q92560
Protein name: Ubiquitin carboxyl-terminal hydrolase BAP1